Pathway figure: The Intrinsic Pathway of Coagulation as a Target for Antithrombotic Therapy
Paper: The Intrinsic Pathway of Coagulation as a Target for Antithrombotic Therapy. Allison P. Wheeler, et al. Hematol Oncol Clin North Am. ;30(5):1099-1114. PMC5028121, F3
Automatic matches of the figure's words to Mus musculus gene names (unchecked): Hk, pl, pk

Caption: When blood is exposed to a variety of surfaces and natural compounds (often with a net negative charge), the plasma zymogens factor XII and prekallikrein (PK) bind to the surface and reciprocally activate each other. Binding of PK is facilitated by the cofactor high molecular weight kininogen (HK). The process is probably triggered by traces of factor XIIa or α-kallikrein present in plasma. α-kallikrein can cleave HK to release the proinflammatory peptide bradykinin. The kallikrein-kinin may have several functions, including contributing to the innate immune response to microorganism invasion. While factor XIIa can initiate thrombin generation through the intrinsic pathway of coagulation (yellow arrows) by activating factor XI, the kallikrein-kinin system does not appear to be required for hemostasis. Humans and other animals lacking factor XII, PK or HK do not have a bleeding disorder. However, there is mounting evidence that contact activation-induced coagulation through the intrinsic pathway may contribute to growth of pathologic clots during thrombosis. The nomenclature and symbols are the same as those used in Figure 1.
